GDP-6-deoxy-D-talose biosynthesis

Organisms with evidence: Escherichia coli str. K-12 substr. MG1655, Pseudomonas aeruginosa, Streptomyces sp. FR-008, Vibrio cholerae O1, Arabidopsis thaliana, Aggregatibacter actinomycetemcomitans, Aneurinibacillus thermoaerophilus
Source: MetaCyc
The source copy stores no step order; order and directions below are inferred from shared metabolites.

Steps:
1. GDP-α-D-mannose => GDP-4-dehydro-α-D-rhamnose + H2O (EC 4.2.1.47; GDPMANDEHYDRA-RXN)
   enzyme: GDP-mannose 4,6-dehydratase [Escherichia coli], encoded by gmd (b2053); cofactors: NADP+; activated by Mg2+, Ca2+; inhibited by GDP-L-fucose (competitive), p-chloromercuriphenylsulfonate, GDP-α-D-glucose; located in cytosol
   enzyme: GDP-D-mannose dehydratase, gene not recorded; cofactors: NADP+
   enzyme: GDP-D-mannose 4,6-dehydratase [Pseudomonas aeruginosa], encoded by gmd (PA5453); cofactors: NAD(P)H
   enzyme: GDP-mannose 4,6-dehydratase [Streptomyces sp. FR-008], encoded by fscMIII (Q6W5P5)
   enzyme: GDP-D-mannose 4,6-dehydratase [Vibrio cholerae], encoded by rfbD (VC_0243)
   enzyme: GDP-mannose 4,6-dehydratase [Arabidopsis thaliana], encoded by MUR1 (At3g51160); cofactors: NADPH
   enzyme: GDP-α-D-mannose 4,6-dehydratase [Aggregatibacter actinomycetemcomitans], encoded by gmd (Q9JRN5)
   enzyme: GDP-mannose 4,6-dehydratase [Aneurinibacillus thermoaerophilus], encoded by gmd
2. GDP-4-dehydro-α-D-rhamnose + NAD(P)H + H+ => GDP-6-deoxy-α-D-talose + NAD(P)+ (EC 1.1.1.187, 1.1.1.135; GDP-6-DEOXY-D-TALOSE-4-DEHYDROGENASE-RXN)
   enzyme: GDP-4-keto-6-deoxy-D-mannose reductase [Aggregatibacter actinomycetemcomitans], encoded by tld (Q9JRN7)

Genes (5): gmd, fscMIII, rfbD, MUR1, tld

Identifier: PWY-5738
Pathway class: GDP-sugar Biosynthesis
Part of: superpathway of GDP-mannose-derived O-antigen building blocks biosynthesis
Expected taxonomic range: Bacteria
Key reactions: GDP-4-keto-6-deoxy-D-mannose reductase
